Organism: Homo sapiens

Ligands in cell-cell communication lists:
- MPDZ (Multiple PDZ domain protein): listed by Cellinker (via LIANA), NicheNet v2
- ANGPTL4 (Angiopoietin-related protein 4): listed by ConnectomeDB2025; PMID 21841165
- CLDN3 (Claudin-3): listed by CellCall (via LIANA)
- TJP1 (Tight junction protein 1): listed by Cellinker (via LIANA)
- TJP2 (Tight junction protein 2): listed by Cellinker (via LIANA)
- TJP3 (Tight junction protein ZO-3): listed by Cellinker (via LIANA)

Receptor: CLDN5
Protein name: Claudin-5